# Cetuximab EGFR Action Pathway (SMP0122687)

Organism: Homo sapiens
Category: Metabolite Pathway / Drug Action

## Description
Cetuximab is an epidermal growth factor receptor inhibitor used to treat tumors and certain cancers. It is a monoclonal antibody for protein based theories as the variable regions of the Fab region being specific for human EGFR. It blocks other ligands of the EGFR from binding and activating numerous signalling cascades to promote cell growth, proliferation, and differentiation. The main cascades that are affected are the MAPK signalling cascade, which affects the synthesis of DNA for proliferation and differentiation and the PI3K/AKT1 signalling cascade which also affects proliferation but also controls apoptosis. MAPK is activated through the epidermal growth factor receptor on the cell membrane and goes on to phosphorylate and regulate the activities of several transcription factors affecting cellular growth and proliferation. The PI3K/AKT1 signalling cascade is apart of the PI3K/AKT1/mTOR pathway which is an intracellular signalling pathway that also helps regulate the cell cycle. This signalling cascade can affect the regulation and activity of transcription factors as well. In cancer, the PI3K/AKT1/mTOR is overactive reducing apoptosis and allowing excessive cellular proliferation. Cetuximab is also shown to increase levels of Vascular Endothelial Growth Factor (VEGF) as well. Cetuximab is administered intraveously as a solution.

## Proteins
Epidermal growth factor receptor (EGFR, P00533); Growth factor receptor-bound protein 2 (GRB2, P62993); Son of sevenless homolog 1 (SOS1, Q07889); GTPase KRas (KRAS, P01116); Serine/threonine-protein kinase B-raf (BRAF, P15056); Pro-epidermal growth factor (EGF, P01133)

## Genes in the diagram
MAP2K1, PIK3R1, AKT1

## Compounds and other labels in the diagram
Apoptosis; Phosphate; Translocates

## References
PMID 29126136, PMID 9103388, PMID 11161793, PMID 3138233, PMID 1322798, PMID 10051406, PMID 8491186, PMID 22827337, PMID 11868160, PMID 17143285, PMID 6308466, PMID 6308465, PMID 6308467, PMID 22628551, PMID 1508179